Organism: Xanthomonas campestris pv. campestris (strain 8004)

Sub-pathway: L-glutamate 5-semialdehyde from L-glutamate
Step 1 of 2: Glutamate 5-kinase, gene proB (XC_1879), UniProt Q4UVI1, EC 2.7.2.11
  L-glutamate + ATP = L-glutamyl 5-phosphate + ADP [RHEA:14877]
  Location: Cytoplasm
  Evidence for the pathway: by sequence model
Step 2 of 2: Gamma-glutamyl phosphate reductase, gene proA (XC_1880), UniProt Q4UVI0, EC 1.2.1.41
  L-glutamate 5-semialdehyde + phosphate + NADP(+) = L-glutamyl 5-phosphate + NADPH + H(+) [RHEA:19541]
  Location: Cytoplasm
  Evidence for the pathway: by sequence model

Pathway: L-proline biosynthesis (amino-acid biosynthesis) in Xanthomonas campestris pv. campestris (strain 8004).
